SDC4: pathway-derived functional interactions
Reactome functional interaction network. Organism: Homo sapiens.

- SDC4 acts on [activation] CX3CR1, PTK2, RAC1.
- SDC4 inhibits (-) [inhibition, same complex, shared input] SDCBP.
- SDC4 inhibits (-) and is acted on by [activation, inhibition, same complex, same reaction, shared input] PRKCA.
- SDC4 is acted on by [activation, same reaction] FN1.
- SDC4 is acted on by [activation] F2, HAVCR1, MMP9, NRP1, PLG, PRKCD.
- SDC4 is acted on by [catalysis] B3GALT6, B3GAT1, B3GAT2, B3GAT3, B4GALT7, EXT1, EXT2, FURIN, GLCE, HPSE, HS2ST1, HS3ST1, HS3ST2, HS3ST3A1, HS3ST3B1, HS3ST5, HS3ST6, HS6ST1, HS6ST2, LRP1, LRP2, LRP8, NDST1, NDST2, XYLT1, XYLT2.
- SDC4 is functionally linked, without direction, to [catalysis, inhibition] TMPRSS2.
- SDC4 is functionally linked, without direction, to [same complex, shared input] ACE2, ACTN1, ADAM12, APOA1, APOA2, APOA4, APOB, APOC2, APOC3, APOE, CCL5, CXCL12, CXCR4, DNM2, FGF2, FGF6, FGFR1, FZD7, GIPC1, HPSE2, ITGAV, ITGB3, LAMA1, LAMA3, MDK, NUDT16L1, PSG1, TFPI, THBS1, THY1, TNC, TNFRSF13B, VTN.
- SDC4 is functionally linked, without direction, to [same reaction] ITGA5, ITGB1, RHOA.